Pathway figure: Emerging therapeutic strategies for targeting the HIV reservoir in the gut
Paper: HIV and the gut: implications for HIV persistence, immune dysfunction and cure strategies. Jillian S. Y. Lau, et al. Front Immunol. 2025;16(NA). PMC12488651, F2

Caption: Emerging therapeutic strategies for targeting the HIV reservoir in the gut. Strategies include: (1) latency-modulating agents to induce viral gene expression; (2) gut-homing pathway modulation via integrin-targeting antibodies; (3) immune-based therapies to enhance clearance of infected cells; (4) broadly neutralizing antibodies to block infection and mediate cytotoxicity; (5) interventions to restore gut barrier integrity and reduce inflammation; (6) cell-based therapies, (7) gene-editing and CRISPR-based approaches; and (8) targeted delivery platforms such as nanoparticles and antibody-drug conjugates to improve localization and efficacy of therapeutics within the gastrointestinal tract. Together, these approaches aim to overcome anatomical and immunological barriers to HIV cure
